Possible Homo sapiens genes, matched automatically to the figure's text: ATIC, IMPA1, BRAP, EMP2, NT5C2, PC

Caption: Network diagram of serum differential metabolite–metabolic pathway interactions, with metabolites in red (increased content) or blue (decreased content)
Paper: Investigating the Impact of Disrupting the Glutamine Metabolism Pathway on Ammonia Excretion in Crucian Carp (Carassius auratus) under Carbonate Alkaline Stress Using Metabolomics Techniques. Yanchun Sun, et al. Antioxidants (Basel). 2024 Feb;13(2). PMC10885916, F6
Pathway figure: Investigating the Impact of Disrupting the Glutamine Metabolism Pathway on Ammonia Excretion in Crucian Carp (Carassius auratus) under Carbonate Alkaline Stress Using Metabolomics Techniques
